Possible Homo sapiens genes, matched automatically to the figure's text: EPHB6, GPI, UAP1, RND3, RHOA, OGT, OGA

Caption: Schematic representation of the possible mechanism by which HBP controls cell proliferation and migration. Our observations suggest the HBP KO leads to the downregulation of EphB6 and the ERK pathway and activation of the AKT pathway thus contributing to the loss of cell adhesion and promoting cell proliferation as well as cell migration
Paper: The hexosamine biosynthetic pathway alters the cytoskeleton to modulate cell proliferation and migration in aggressive prostate cancer. Rajina Shakya, et al. Cell Commun Signal. 2026;24(NA). PMC13217896, F8
Pathway figure: Possible mechanism by which HBP controls cell proliferation and migration
